trans-4-hydroxy-L-proline degradation II in Streptomyces coelicolor A3(2)
Subsystem of Sco-GEM, a genome-scale metabolic model of Streptomyces coelicolor A3(2). It holds 1 reaction and 1 gene.
The model file names no subsystems; reactions are grouped by the subsystem or pathway that their identifiers have in BiGG, VMH, KEGG or MetaCyc, so a group may be only a fragment of its pathway.

1. cis-4-hydroxy-D-proline dehydrogenase;D-hydroxyproline dehydrogenase (4HYDPRO)
   cis-4-hydroxy-D-proline + Hydrogen-donor + O2 -> 1-pyrroline-4-hydroxy-2-carboxylate + Hydrogen-acceptor + 2 H2O + H+  (cytoplasm)
   Genes: G_SCO6289